LINC01894 (Homo sapiens): relations recorded in Comparative Toxicogenomics Database

LINC01894 is affected by aflatoxin B1 [PMID 30157460].